Pathway: terpenoid biosynthesis
Organism: Toona sinensis (Chinese mahogany) (Cedrela sinensis)

Class: Secondary metabolite biosynthesis

Member: Sesquiterpene synthase 1, gene TPS1, UniProt I7GPX8, EC 4.2.3.20
  (2E)-geranyl diphosphate => (4R)-limonene + diphosphate [RHEA:10940] PMID:23072391
  Cofactors: Mg(2+), Mn(2+)
  Location: Mitochondrion
  Function: Sesquiterpene synthase involved in the biosynthesis of volatile compounds known for their medicinal efficacy for treating enteritis, dysentery, itch and some cancers (PubMed:23072391). Mediates the conversion of (2E)-geranyl diphosphate (GPP) into (4R)-limonene (PubMed:23072391). Can only use GPP as substrate, no activity with farnesyl diphosphate (FPP) (PubMed:23072391).
  Evidence for the pathway: experimental (PMID:23072391)
Member: Sesquiterpene synthase 2, gene TPS2, UniProt I7H727, EC 4.2.3.104, 4.2.3.198, 4.2.3.-
  (2E,6E)-farnesyl diphosphate => alpha-humulene + diphosphate [RHEA:31895] PMID:21818683, PMID:23072391
  (2E,6E)-farnesyl diphosphate => alpha-selinene + diphosphate [RHEA:47052] PMID:23072391
  (2E,6E)-farnesyl diphosphate => delta-cadinene + diphosphate [RHEA:56556] PMID:23072391
  (2E,6E)-farnesyl diphosphate => (1S,2S,4R)-beta-elemene + diphosphate [RHEA:68712] PMID:23072391
  Cofactors: Mg(2+), Mn(2+)
  Function: Sesquiterpene synthase involved in the biosynthesis of volatile compounds known for their medicinal efficacy for treating enteritis, dysentery, itch and some cancers (PubMed:21818683, PubMed:23072391). Mediates the conversion of (2E,6E)-farnesyl diphosphate (FPP) into beta-elemene, alpha-humulene, delta-cadinene and alpha-selinene (PubMed:21818683, PubMed:23072391).
  Evidence for the pathway: experimental (PMID:21818683, PMID:23072391)
